Organism: Homo sapiens
Source: DIANA-TarBase

Experimentally supported targets (46):
- ADNP (activity dependent neuroprotector homeobox)
- ANKRD52 (ankyrin repeat domain 52)
- ARHGEF28 (Rho guanine nucleotide exchange factor 28)
- ATAD2 (ATPase family AAA domain containing 2)
- CCT4 (chaperonin containing TCP1 subunit 4)
- CNIH4 (cornichon family member 4)
- CNOT1 (CCR4-NOT transcription complex subunit 1)
- CRADD (CARD and death domain containing adaptor protein)
- CTTNBP2NL (CTTNBP2 N-terminal like)
- DUSP6 (dual specificity phosphatase 6)
- H4C13 (H4 clustered histone 13)
- HEG1 (heart development protein with EGF like domains 1)
- HNRNPL (heterogeneous nuclear ribonucleoprotein L)
- HSP90AA1 (heat shock protein 90 alpha family class A member 1)
- ICAM1 (intercellular adhesion molecule 1)
- INO80D (INO80 complex subunit D)
- IRAK1 (interleukin 1 receptor associated kinase 1)
- JPT2 (Jupiter microtubule associated homolog 2)
- KREMEN1 (kringle containing transmembrane protein 1)
- LAMB1 (laminin subunit beta 1)
- LATS1 (large tumor suppressor kinase 1)
- LOXL2 (lysyl oxidase like 2)
- LYPD6 (LY6/PLAUR domain containing 6)
- MAT2A (methionine adenosyltransferase 2A)
- MED21 (mediator complex subunit 21)
- MRFAP1 (Morf4 family associated protein 1)
- MYL9 (myosin light chain 9)
- NSD1 (nuclear receptor binding SET domain protein 1)
- PLAT (plasminogen activator, tissue type)
- PRRC2C (proline rich coiled-coil 2C)
- QSER1 (glutamine and serine rich 1)
- RAN (RAN, member RAS oncogene family)
- RASSF8 (Ras association domain family member 8)
- RPL13A (ribosomal protein L13a)
- RPL32 (ribosomal protein L32)
- SDCBP (syndecan binding protein)
- SEC24A (SEC24 homolog A, COPII component)
- SERPINE1 (serpin family E member 1)
- SPTAN1 (spectrin alpha, non-erythrocytic 1)
- SREBF1 (sterol regulatory element binding transcription factor 1)
- TMX3 (thioredoxin related transmembrane protein 3)
- TNRC6A (trinucleotide repeat containing adaptor 6A)
- USP37 (ubiquitin specific peptidase 37)
- VEGFA (vascular endothelial growth factor A)
- ZBTB40 (zinc finger and BTB domain containing 40)
- ZNF512B (zinc finger protein 512B)

microRNA: hsa-miR-134-5p
